Caption: A VTA dopamine neuron is shown innervating a NAc medium spiny neuron. Opiates and cocaine produce generally opposite effects on the morphology of these two neuronal cell types. Chronic opiate administration decreases the surface area of VTA dopamine neurons, which is associated with decreased levels of neurofilament proteins and decreased axoplasmic transport to the NAc, however, their effects on dendritic spines and synaptic connectivity in the VTA are not known. The decrease in VTA neuron cell size is mediated by decreased activity of the IRS–PI3K–Akt pathway; chronic morphine also increases activity of the PLCγ pathway and causes variable effects on ERK in this brain region. In the NAc, opiates decrease neuronal branching and synapse number, effects that correspond with decreases in IRS–PI3K–Akt and ERK activity, although the molecular basis of the structural changes remain unknown. In stark contrast to opiates, stimulants increase dendritic branching and spine number in VTA dopamine neurons and NAc medium spiny neurons. This structural plasticity is associated with activation of ERK in both regions and with activation of PLCγ and NKκB in the NAc, with variable effects reported for IRS–PI3K–Akt. However, the molecular adaptations responsible for this dendritic growth in both regions are poorly understood.
Paper: Neurotrophic Factors and Structural Plasticity in Addiction. Scott J. Russo, et al. Neuropharmacology. ;56(Suppl 1):73-82. PMC2635335, Figure 3
Pathway figure: Neurotrophic Factors and Structural Plasticity in Addiction
